Decreased, Chicken Ovalbumin Upstream Promoter Transcription Factor II (COUP-TFII)
Key event 656, AOP-Wiki

Level of organisation: Cellular
Cell type: eukaryotic cell
Component: process receptor transactivation (GO:0035624), object COUP transcription factor 2 (PR:000011405), action decreased
Downstream events: Decreased, steroidogenic protein expression
Taxa (evidence): mammals (moderate)
Life stages: Development (high)
Sex: Unspecific (moderate)

Part of:
- Modulation of Adult Leydig Cell Function Subsequent Glucocorticoid Activation in the Fetal Testis (AOP 66, as key event)
- Modulation of Adult Leydig Cell Function Subsequent to Estradiaol Activation in the Fetal Testis (AOP 67, as key event)
- Modulation of Adult Leydig Cell Function Subsequent to Alterations in the Fetal Testis Protome (AOP 68, as key event)
- Decreased, Chicken Ovalbumin Upstream Promoter Transcription Factor II (COUP-TFII) leads to Impaired, Spermatogenesis (AOP 526, as key event)
- Decreased, Chicken Ovalbumin Upstream Promoter Transcription Factor II (COUP-TFII) leads to Hypospadias, increased (AOP 527, as key event)

How it works:
Chicken Ovalbumin Upstream Promoter Transcription Factor II (COUP-TFII), also known as Nuclear Receptor Subfamily 2 Group F Member 2 (NR2F2) (Mendoza-Villarroel et al. 2014), is a nuclear receptor involved in various metabolic systems including lipid regulation and steroid synthesis (Qin et al. 2008; van den Driesche et al. 2012; Ashraf et al. 2018). COUP-TFII has been shown to interact with Retinoid X Receptor (RXR) by forming heterodimers and binding to Glucocorticoid Receptor (GR) (Ashraf et al. 2018).

How it is measured or detected:
COUP-TFII is measured by changes in gene expression (via real time PCR) and protein (via Western blotting or enzyme immunoassays) levels.

Taxonomic applicability:
Life Stage: Applies to all life stages.
Sex: Applies to both males and females.
Taxonomic: Most representative studies have been done in mammals (humans, lab mice, lab rats); plausible for all vertebrates.

References:
Ashraf, U.M., Sanchez, E.R., and Kumarasamy, S. 2019. COUP-TFII Revisited: Its Role in Metabolic Gene Regulation. Steroids 141: 63–69.
Mendoza-Villarroel, R.E., Robert, N.M., Martin, L.J., Brousseau, C., and Tremblay, J.J. 2014. The Nuclear Receptor NR2F2 Activates Star Expression and Steroidogenesis in Mouse MA-10 and MLTC-1 Leydig Cells. Biology of Reproduction 91(1) Article 26: 1-12.
Qin, J., Tsai, M.-J., and Tsai S.Y. 2008. Essential Roles of COUP-TFII in Leydig Cell Differentiation and Male Fertility. Public Library of Science One 3(9): e3285.
van den Driesche, S., Walker, M., McKinnel, C., Scott, HM., Eddie, S.L., Mitchell, R.T., Seckl, J.R., Drake, A.J., Smith, L.B., Anderson, R.A., and Sharpe, R.M. 2012. Proposed Role for COUP-TFII in Regulating Fetal Leydig Cell Steroidogenesis, Perturbation of Which Leads to Masculinization Disorders in Rodents. Public Library of Science One 7(5): e37064.
NOTE: Italics indicate edits from John Frisch